SCM4 (SGD:S000003281)
GO-CAM causal activity model. Organism: Saccharomyces cerevisiae S288C.

Annotated activities:
- SCM4 has no recorded molecular function [no data found: GO_REF:0000015]
- SCM4 has no recorded biological process [no data found: GO_REF:0000015]
Other statements:
- SCM4 (located in mitochondrial outer membrane) [high throughput direct assay: PMID 16407407]
- SCM4 (located in mitochondrion) [high throughput direct assay: PMID 24769239]